ER_stress_qual (SBML model, repository COVID-19-Causal-Reasoning/CovidPathways)


Species
- ERN1:Unfolded protein_complex: symbol csa2; levels 0-1
- CASP8:FADD:MAP1LC3A:SQSTM1:ATG5_complex: symbol csa26; levels 0-1
- TRAF2:ERN1_complex: symbol csa6; levels 0-1
- BAX:ERN1_complex: symbol csa20; levels 0-1; fixed
- BAK1:ERN1_complex: symbol csa19; levels 0-1; fixed
- EIF2AK3:EIF2AK3_complex: symbol csa21; levels 0-1
- ATF6:HSPA5_complex: symbol csa1; levels 0-1; fixed
- EIF2B*_complex: symbol csa34; levels 0-1; fixed
- Ternary Complex_complex: symbol csa8; levels 0-1
- EIF2:GDP:Met-tRNA_complex: symbol csa7; levels 0-1
- EIF2-P:GDP_complex: symbol csa33; levels 0-1
- EIF2S3:GDP_complex: symbol csa31; levels 0-1; fixed
- GCN2:ATP_complex: symbol csa35; levels 0-1; fixed
- ERN1:BCL2L11_complex: symbol csa50; levels 0-1
- ERN1:BBC3_complex: symbol csa51; levels 0-1
- s619_complex: symbol csa53; levels 0-1; fixed
- CAPN1:Ca2+_complex: symbol csa56; levels 0-1
- ERN1: symbol sa1; levels 0-1; fixed
- EIF2AK3: symbol sa2; levels 0-1; fixed
- ATF6_Endoplasmic Reticulum: symbol sa3; levels 0-1
- HSPA5: symbol sa4; levels 0-1
- Unfolded protein_Endoplasmic Reticulum: symbol sa5; levels 0-1
- retrograde transport from ER to cytosol_phenotype: symbol sa15; levels 0-1
- protein ubiquitination and destruction_phenotype: symbol sa16; levels 0-1
- XBP1: symbol sa26; levels 0-1
- UPR_phenotype: symbol sa36; levels 0-1
- ERAD_phenotype: symbol sa37; levels 0-1
- MAPK8_phosphorylated: symbol sa41; levels 0-1
- MAPK14_phosphorylated: symbol sa43; levels 0-1
- Apoptosis_phenotype: symbol sa44; levels 0-1
- DDIT3_phosphorylated: symbol sa46; levels 0-1
- BCL2_rna: symbol sa54; levels 0-1
- ATF6_Golgi: symbol sa57; levels 0-1
- ER Stress_phenotype: symbol sa58; levels 0-1
- MBTPS1: symbol sa60; levels 0-1; fixed
- MBTPS2: symbol sa61; levels 0-1; fixed
- ATF6_Golgi: symbol sa62; levels 0-1
- ATF6_Golgi: symbol sa64; levels 0-1
- ATF6_Nucleus: symbol sa65; levels 0-1
- DDIT3: symbol sa69; levels 0-1
- DDIT3_rna: symbol sa71; levels 0-1
- EIF2S1_phosphorylated: symbol sa87; levels 0-1
- EIF2S2: symbol sa88; levels 0-1; fixed
- EIF2S1: symbol sa90; levels 0-1
- GTP_simple_molecule_Cytoplasm: symbol sa95; levels 0-1; fixed
- Translation initiation_phenotype: symbol sa96; levels 0-1
- GDP_simple_molecule_Cytoplasm: symbol sa100; levels 0-1; fixed
- GTP_simple_molecule_Cytoplasm: symbol sa102; levels 0-1; fixed
- GDP_simple_molecule_Cytoplasm: symbol sa103; levels 0-1; fixed
- ATF4: symbol sa104; levels 0-1
- ATF4_rna: symbol sa106; levels 0-1
- PPP1R15A: symbol sa107; levels 0-1
- PPP1R15A_rna: symbol sa108; levels 0-1
- TRAF2_Cytoplasm: symbol sa118; levels 0-1
- ERO1A_Cytoplasm: symbol sa121; levels 0-1
- ERO1A_rna: symbol sa123; levels 0-1
- BAX_phosphorylated: symbol sa127; levels 0-1
- release of ER Ca2+_phenotype: symbol sa132; levels 0-1
- Cell survival_phenotype: symbol sa135; levels 0-1
- Ca2+_ion_Mitochondrial inner membrane: symbol sa136; levels 0-1
- MAP3K4_phosphorylated: symbol sa145; levels 0-1
- CDK5: symbol sa146; levels 0-1
- Cell death_phenotype: symbol sa148; levels 0-1
- TMBIM6_Endoplasmic Reticulum: symbol sa151; levels 0-1; fixed
- BCL2: symbol sa152; levels 0-1; fixed
- BCL2L1: symbol sa153; levels 0-1; fixed
- Ca2+_ion_Cytoplasm: symbol sa164; levels 0-1
- MAP3K5_phosphorylated: symbol sa39; levels 0-1
- Unfolded protein_Endoplasmic Reticulum: symbol sa203; levels 0-1; fixed
- TRAF2_Cytoplasm: symbol sa204; levels 0-1; fixed
- XBP1_rna: symbol sa206; levels 0-1
- EIF2AK2: symbol sa210; levels 0-1
- hyperoxidation_phenotype: symbol sa211; levels 0-1
- ERO1A_Endoplasmic Reticulum: symbol sa212; levels 0-1
- Persistant ER Stress_phenotype: symbol sa231; levels 0-1
- MAP1LC3A: symbol sa239; levels 0-1; fixed
- ATG5: symbol sa241; levels 0-1; fixed
- TRIM13: symbol sa254; levels 0-1; fixed
- high Ca2+ cytosolic concentration_phenotype: symbol sa259; levels 0-1
- AP-1_phosphorylated_phosphorylated: symbol sa261; levels 0-1
- presence of dsRNA_phenotype: symbol sa288; levels 0-1; fixed
- EIF2AK1: symbol sa290; levels 0-1; fixed
- accumulation of misfolded protein in ER_phenotype: symbol sa336; levels 0-1
- BCL2L11_Cytoplasm: symbol sa433; levels 0-1
- BCL2L11_phosphorylated: symbol sa434; levels 0-1
- BID_phosphorylated: symbol sa436; levels 0-1
- BAX: symbol sa458; levels 0-1; fixed
- BAK1: symbol sa459; levels 0-1; fixed
- BCL2L11_Endoplasmic Reticulum: symbol sa475; levels 0-1; fixed
- BBC3: symbol sa476; levels 0-1; fixed
- TRIB3_rna: symbol sa485; levels 0-1
- TRIB3: symbol sa486; levels 0-1
- TMBIM6_Endoplasmic Reticulum: symbol sa487; levels 0-1; fixed
- RYR1: symbol sa494; levels 0-1; fixed
- MAM_phenotype: symbol sa505; levels 0-1; fixed
- DNAJC3: symbol sa515; levels 0-1
- DNAJC3_rna: symbol sa517; levels 0-1
- ITPR: symbol sa583; levels 0-1
- CASP4: symbol sa594; levels 0-1; fixed
- cleaved~CASP4: symbol sa595; levels 0-1
- CASP3: symbol sa596; levels 0-1; fixed
- cleaved~CASP3: symbol sa597; levels 0-1
- CASP9: symbol sa598; levels 0-1; fixed
- cleaved~CASP9: symbol sa599; levels 0-1
- CAPN1: symbol sa602; levels 0-1; fixed
- PPP2CA: symbol sa603; levels 0-1; fixed
- GRP170*_rna: symbol sa604; levels 0-1
- GRP170*: symbol sa606; levels 0-1

Logical rules
- ERN1:Unfolded protein_complex: level 1 if sa1 = 1 and sa203 = 1; otherwise 0
   inputs: ERN1 (activates), Unfolded protein_Endoplasmic Reticulum (sa203) (activates)
- CASP8:FADD:MAP1LC3A:SQSTM1:ATG5_complex: level 1 if sa231 = 1 or sa254 = 1; otherwise 0
   inputs: Persistant ER Stress_phenotype (activates), TRIM13 (activates)
- TRAF2:ERN1_complex: level 1 if (csa19 = 1 or csa20 = 1 or sa458 = 1 or sa459 = 1) and csa2 = 1 and sa152 = 0 and sa153 = 0 and sa231 = 0; otherwise 0
   inputs: ERN1:Unfolded protein_complex (activates), BAK1:ERN1_complex (activates), BAX:ERN1_complex (activates), BCL2 (inhibits), BCL2L1 (inhibits), Persistant ER Stress_phenotype (inhibits), BAX (activates), BAK1 (activates)
- EIF2AK3:EIF2AK3_complex: level 1 if (sa5 = 1 or sa231 = 1) and sa2 = 1; otherwise 0
   inputs: EIF2AK3 (activates), Unfolded protein_Endoplasmic Reticulum (sa5) (activates), Persistant ER Stress_phenotype (activates)
- Ternary Complex_complex: level 1 if csa7 = 1 and csa34 = 1; otherwise 0
   inputs: EIF2:GDP:Met-tRNA_complex (activates), EIF2B*_complex (activates)
- EIF2:GDP:Met-tRNA_complex: level 1 if csa8 = 1 or sa88 = 1 and csa31 = 1; otherwise 0
   inputs: Ternary Complex_complex (activates), EIF2S2 (activates), EIF2S3:GDP_complex (activates)
- EIF2-P:GDP_complex: level 1 if sa87 = 1 and sa88 = 1; otherwise 0
   inputs: EIF2S1_phosphorylated (activates), EIF2S2 (activates)
- ERN1:BCL2L11_complex: level 1 if sa1 = 1 and sa475 = 1 and sa231 = 0; otherwise 0
   inputs: ERN1 (activates), BCL2L11_Endoplasmic Reticulum (activates), Persistant ER Stress_phenotype (inhibits)
- ERN1:BBC3_complex: level 1 if sa1 = 1 and sa476 = 1 and sa231 = 0; otherwise 0
   inputs: ERN1 (activates), BBC3 (activates), Persistant ER Stress_phenotype (inhibits)
- CAPN1:Ca2+_complex: level 1 if sa602 = 1 and sa164 = 1 and sa259 = 1; otherwise 0
   inputs: CAPN1 (activates), Ca2+_ion_Cytoplasm (activates), high Ca2+ cytosolic concentration_phenotype (activates)
- ATF6_Endoplasmic Reticulum: level 1 if csa1 = 1 and sa5 = 1; otherwise 0
   inputs: ATF6:HSPA5_complex (activates), Unfolded protein_Endoplasmic Reticulum (sa5) (activates)
- HSPA5: level 1 if csa1 = 1 and sa5 = 1; otherwise 0
   inputs: ATF6:HSPA5_complex (activates), Unfolded protein_Endoplasmic Reticulum (sa5) (activates)
- Unfolded protein_Endoplasmic Reticulum (sa5): level 1 if sa336 = 1; otherwise 0
   inputs: accumulation of misfolded protein in ER_phenotype (activates)
- retrograde transport from ER to cytosol_phenotype: level 1 if csa21 = 1 or sa3 = 1; otherwise 0
   inputs: EIF2AK3:EIF2AK3_complex (activates), ATF6_Endoplasmic Reticulum (activates)
- protein ubiquitination and destruction_phenotype: level 1 if sa15 = 1; otherwise 0
   inputs: retrograde transport from ER to cytosol_phenotype (activates)
- XBP1: level 1 if sa206 = 1; otherwise 0
   inputs: XBP1_rna (activates)
- UPR_phenotype: level 1 if sa26 = 1 or sa336 = 1 or csa21 = 1 or csa6 = 1 or sa64 = 1; otherwise 0
   inputs: XBP1 (activates), accumulation of misfolded protein in ER_phenotype (activates), EIF2AK3:EIF2AK3_complex (activates), TRAF2:ERN1_complex (activates), ATF6_Golgi (sa64) (activates)
- ERAD_phenotype: level 1 if sa26 = 1; otherwise 0
   inputs: XBP1 (activates)
- MAPK8_phosphorylated: level 1 if sa145 = 1 or sa39 = 1; otherwise 0
   inputs: MAP3K4_phosphorylated (activates), MAP3K5_phosphorylated (activates)
- MAPK14_phosphorylated: level 1 if sa39 = 1; otherwise 0
   inputs: MAP3K5_phosphorylated (activates)
- Apoptosis_phenotype: level 1 if sa43 = 1 or sa46 = 1 or sa127 = 1 or csa26 = 1 or sa434 = 1 or sa436 = 1 or sa597 = 1 or sa599 = 1; otherwise 0
   inputs: MAPK14_phosphorylated (activates), DDIT3_phosphorylated (activates), BAX_phosphorylated (activates), CASP8:FADD:MAP1LC3A:SQSTM1:ATG5_complex (activates), BCL2L11_phosphorylated (activates), BID_phosphorylated (activates), cleaved~CASP3 (activates), cleaved~CASP9 (activates)
- DDIT3_phosphorylated: level 1 if sa43 = 1; otherwise 0
   inputs: MAPK14_phosphorylated (activates)
- BCL2_rna: level 1 if sa46 = 0 and sa69 = 0; otherwise 0
   inputs: DDIT3_phosphorylated (inhibits), DDIT3 (inhibits)
- ATF6_Golgi (sa57): level 1 if sa3 = 1 and sa58 = 1 and sa15 = 0; otherwise 0
   inputs: ATF6_Endoplasmic Reticulum (activates), ER Stress_phenotype (activates), retrograde transport from ER to cytosol_phenotype (inhibits)
- ER Stress_phenotype: level 1 if sa336 = 1; otherwise 0
   inputs: accumulation of misfolded protein in ER_phenotype (activates)
- ATF6_Golgi (sa62): level 1 if sa57 = 1 and sa60 = 1; otherwise 0
   inputs: ATF6_Golgi (sa57) (activates), MBTPS1 (activates)
- ATF6_Golgi (sa64): level 1 if sa62 = 1 and sa61 = 1; otherwise 0
   inputs: ATF6_Golgi (sa62) (activates), MBTPS2 (activates)
- ATF6_Nucleus: level 1 if sa64 = 1; otherwise 0
   inputs: ATF6_Golgi (sa64) (activates)
- DDIT3: level 1 if sa71 = 1; otherwise 0
   inputs: DDIT3_rna (activates)
- DDIT3_rna: level 1 if (sa65 = 1 or sa26 = 1) and sa104 = 1 and sa231 = 1; otherwise 0
   inputs: ATF6_Nucleus (activates), XBP1 (activates), ATF4 (activates), Persistant ER Stress_phenotype (activates)
- EIF2S1_phosphorylated: level 1 if (csa21 = 1 or csa35 = 1 or sa210 = 1) and sa90 = 1 and sa515 = 0; otherwise 0
   inputs: EIF2S1 (activates), EIF2AK3:EIF2AK3_complex (activates), GCN2:ATP_complex (activates), EIF2AK2 (activates), DNAJC3 (inhibits)
- EIF2S1: level 1 if (sa107 = 1 or sa290 = 1) and sa87 = 1; otherwise 0
   inputs: EIF2S1_phosphorylated (activates), PPP1R15A (activates), EIF2AK1 (activates)
- Translation initiation_phenotype: level 1 if csa8 = 1; otherwise 0
   inputs: Ternary Complex_complex (activates)
- ATF4: level 1 if sa106 = 1; otherwise 0
   inputs: ATF4_rna (activates)
- ATF4_rna: level 1 if csa33 = 1; otherwise 0
   inputs: EIF2-P:GDP_complex (activates)
- PPP1R15A: level 1 if sa108 = 1; otherwise 0
   inputs: PPP1R15A_rna (activates)
- PPP1R15A_rna: level 1 if sa104 = 1 or sa69 = 1; otherwise 0
   inputs: ATF4 (activates), DDIT3 (activates)
- TRAF2_Cytoplasm (sa118): level 1 if csa6 = 1; otherwise 0
   inputs: TRAF2:ERN1_complex (activates)
- ERO1A_Cytoplasm: level 1 if sa123 = 1; otherwise 0
   inputs: ERO1A_rna (activates)
- ERO1A_rna: level 1 if sa69 = 1 or sa65 = 1; otherwise 0
   inputs: DDIT3 (activates), ATF6_Nucleus (activates)
- BAX_phosphorylated: level 1 if sa41 = 1 or sa43 = 1; otherwise 0
   inputs: MAPK8_phosphorylated (activates), MAPK14_phosphorylated (activates)
- release of ER Ca2+_phenotype: level 1 if sa127 = 1; otherwise 0
   inputs: BAX_phosphorylated (activates)
- Cell survival_phenotype: level 1 if sa148 = 1; otherwise 0
   inputs: Cell death_phenotype (activates)
- Ca2+_ion_Mitochondrial inner membrane: level 1 if sa132 = 1 or sa583 = 1 or sa505 = 1 or csa53 = 1; otherwise 0
   inputs: release of ER Ca2+_phenotype (activates), ITPR (activates), MAM_phenotype (activates), s619_complex (activates)
- MAP3K4_phosphorylated: level 1 if sa146 = 1; otherwise 0
   inputs: CDK5 (activates)
- CDK5: level 1 if sa58 = 1; otherwise 0
   inputs: ER Stress_phenotype (activates)
- Cell death_phenotype: level 1 if sa44 = 1 or sa135 = 1 or sa486 = 1; otherwise 0
   inputs: Apoptosis_phenotype (activates), Cell survival_phenotype (activates), TRIB3 (activates)
- Ca2+_ion_Cytoplasm: level 1 if sa487 = 1 or sa494 = 1 or sa583 = 1; otherwise 0
   inputs: TMBIM6_Endoplasmic Reticulum (sa487) (activates), RYR1 (activates), ITPR (activates)
- MAP3K5_phosphorylated: level 1 if sa118 = 1 or csa6 = 1; otherwise 0
   inputs: TRAF2_Cytoplasm (sa118) (activates), TRAF2:ERN1_complex (activates)
- XBP1_rna: level 1 if sa65 = 1 or csa6 = 1 or csa51 = 1 or csa50 = 1; otherwise 0
   inputs: ATF6_Nucleus (activates), TRAF2:ERN1_complex (activates), ERN1:BBC3_complex (activates), ERN1:BCL2L11_complex (activates)
- EIF2AK2: level 1 if sa288 = 1 and sa515 = 0; otherwise 0
   inputs: presence of dsRNA_phenotype (activates), DNAJC3 (inhibits)
- hyperoxidation_phenotype: level 1 if sa212 = 1; otherwise 0
   inputs: ERO1A_Endoplasmic Reticulum (activates)
- ERO1A_Endoplasmic Reticulum: level 1 if sa121 = 1; otherwise 0
   inputs: ERO1A_Cytoplasm (activates)
- Persistant ER Stress_phenotype: level 1 if sa58 = 1; otherwise 0
   inputs: ER Stress_phenotype (activates)
- high Ca2+ cytosolic concentration_phenotype: level 1 if sa164 = 1 or sa132 = 1; otherwise 0
   inputs: Ca2+_ion_Cytoplasm (activates), release of ER Ca2+_phenotype (activates)
- AP-1_phosphorylated_phosphorylated: level 1 if sa41 = 1 or sa69 = 1; otherwise 0
   inputs: MAPK8_phosphorylated (activates), DDIT3 (activates)
- accumulation of misfolded protein in ER_phenotype: level 1 if sa37 = 1; otherwise 0
   inputs: ERAD_phenotype (activates)
- BCL2L11_Cytoplasm: level 1 if sa434 = 1 and sa603 = 1; otherwise 0
   inputs: BCL2L11_phosphorylated (activates), PPP2CA (activates)
- BCL2L11_phosphorylated: level 1 if sa433 = 1 and sa41 = 1; otherwise 0
   inputs: BCL2L11_Cytoplasm (activates), MAPK8_phosphorylated (activates)
- BID_phosphorylated: level 1 if sa41 = 1; otherwise 0
   inputs: MAPK8_phosphorylated (activates)
- TRIB3_rna: level 1 if sa69 = 1; otherwise 0
   inputs: DDIT3 (activates)
- TRIB3: level 1 if sa485 = 1; otherwise 0
   inputs: TRIB3_rna (activates)
- DNAJC3: level 1 if sa517 = 1; otherwise 0
   inputs: DNAJC3_rna (activates)
- DNAJC3_rna: level 1 if sa65 = 1; otherwise 0
   inputs: ATF6_Nucleus (activates)
- ITPR: level 1 if sa151 = 1 or sa121 = 1; otherwise 0
   inputs: TMBIM6_Endoplasmic Reticulum (sa151) (activates), ERO1A_Cytoplasm (activates)
- cleaved~CASP4: level 1 if sa594 = 1 and csa56 = 1; otherwise 0
   inputs: CASP4 (activates), CAPN1:Ca2+_complex (activates)
- cleaved~CASP3: level 1 if sa596 = 1 and sa595 = 1; otherwise 0
   inputs: CASP3 (activates), cleaved~CASP4 (activates)
- cleaved~CASP9: level 1 if sa598 = 1 and sa595 = 1; otherwise 0
   inputs: CASP9 (activates), cleaved~CASP4 (activates)
- GRP170*_rna: level 1 if sa65 = 1; otherwise 0
   inputs: ATF6_Nucleus (activates)
- GRP170*: level 1 if sa604 = 1; otherwise 0
   inputs: GRP170*_rna (activates)